Kinase or kinase group: DYRK3 (dual specificity tyrosine phosphorylation regulated kinase 3)
Species: Homo sapiens
Database: Phospho.ELM

Substrates and sites (1):
- CREB1 (cAMP responsive element binding protein 1): S133 KRREILSRRPSYRKILNDLSS; PMID 12356771
